GMP biosynthesis via salvage pathway in Staphylococcus aureus (strain MSSA476)

Class: Purine metabolism

Sub-pathway: GMP from guanine
Step 1 of 1: Hypoxanthine-guanine phosphoribosyltransferase, gene hpt (SAS0467), UniProt Q6GBX8, EC 2.4.2.8
  hypoxanthine + 5-phospho-alpha-D-ribose 1-diphosphate => IMP + diphosphate [RHEA:17973]
  guanine + 5-phospho-alpha-D-ribose 1-diphosphate => GMP + diphosphate [RHEA:25424]
  Cofactors: Mg(2+)
  Location: Cytoplasm
  Evidence for the pathway: by similarity
